Drug: Saccharin sodium (USP)
KEGG drug D02192
Also called: Saccharin sodium hydrate (JP18); Sodium saccharin dihydrate; Sucaryl (TN)

Properties
* Formula: C7H4NO3S. 2H2O. Na
* Exact mass: 241.0021
* Mol weight: 241.20

Efficacy
* Pharmaceutic aid (flavor), Sweetener (non-nutritive)

Classification
* Therapeutic category of drugs in Japan > 7  Agents not mainly for therapeutic purpose > 71  Dispensing medicines > 714  Flavorings, deodorants, coloring agents > 7149  Others
* Drugs listed in the Japanese Pharmacopoeia > Chemicals

Comment
* Therapeutic category: 7149
* Chemical structure group: DG01356
* Product (DG01356): D02192<JP>

Cross-references
* CAS: 6155-57-3
* PubChem: 7849252
* LigandBox: D02192
